Pathway figure: Flavonoid pathway in soybean with different seed coat colors
Paper: Metabolomic and Transcriptomic Analyses of Flavonoid Biosynthesis in Different Colors of Soybean Seed Coats. Yuanfang Fan, et al. Int J Mol Sci. 2025 Jan;26(1). PMC11720147, F6

Caption: Flavonoid pathway in soybean with different seed coat colors. CHS: chalcone synthase; CHS6: chalcone synthase 6; CHS1: chalcone synthase 1; UGT88F4: UDP-glycosyltransferase 88F4; FTH: Naringenin,2-oxoglutarate 3-dioxygenase (fragment); DFR: bifunctional dihydroflavonol 4-reductase/flavanone 4-reductase; ANR: anthocyanidin reductase ((2S)-flavan-3-ol-forming), LAR: leucoanthocyanidin reductase. The colored rectangle represents the up- or downregulation of S141, S26, S62, S100, and S124, respectively, and the red rectangle represents a high FPKM value compared with the blue rectangle
